Reaction: 2,5-Furandicarboxylate <=> 2-Furoate + CO2
KEGG reaction R10213

Equation:
2,5-Furandicarboxylate <=> 2-Furoate + CO2

Compounds:
* CO2 (C00011, CO2)
* 2-Furoate (C01546, C5H4O3)
* 2,5-Furandicarboxylate (C20450, C6H4O5)

Substrate-product pairs:
* 2-Furoate / 2,5-Furandicarboxylate (RC03086)

Pathways:
* Furfural degradation (map00365)
* Microbial metabolism in diverse environments (map01120)

Orthologs:
* 2,5-furandicarboxylate decarboxylase 1 (hmfF, K16874)
* 2,5-furandicarboxylate decarboxylase 2 (hmfG, K16875)

Comment:
* 2,5-furandicarboxylate decarboxylase
